# AphA regulon

Organism: Vibrio campbellii ATCC BAA-1116
Source: CollecTF

Repressed targets (1):
- VIBHAR_06697: site TTGCATCATTTTGCAT at NC_009784.1:1833594-1833609, DNA-array expression analysis, EMSA, qRT-PCR [RNA], PMID 23204455

Regulator gene: A7MXA8
